Possible Homo sapiens genes, matched automatically to the figure's text: PPP4R3B, SLC26A4, ZRANB2, CBX5

Caption: The biosynthetic pathway of carotenoids depicting the expression profiles of enzymes catalyzing different steps beginning from the precursors. Dotted arrows indicate multiple steps in the pathway. The transcripts were quantified in the wild type and hp1 at , , and stages of fruit development using real-time PCR. The transcripts were expressed after normalization with two internal controls, β-actin and ubiquitin. GA3-P, Glyceraldehyde-3-phosphate; DXP, deoxy-xylulose 5-phosphate; IPP, isopentenyl pyrophosphate; DMAPP, dimethylallyl pyrophosphate; GGDP, geranylgeranyl diphosphate; DXS, deoxy-xylulose 5-phosphate synthase; IDI, inositol diphosphate synthase; GGDS2, geranylgeranyl diphosphate synthase2; PSY1, phytoene synthase1; PSY2, phytoene synthase2; PDS, phytoene desaturase; ZIS, ζ-carotene isomerase; CRTISO, carotenoid isomerase; ZDS, ζ-carotene desaturase; LCYB1, lycopene β-cyclase1; LCYB2, lycopene β-cyclase2; CYCB, chromoplast-specific lycopene β-cyclase; LCYE, lycopene ε-cyclase; CRTRB2, β-carotene hydroxylase2; ZEP, zeaxanthin epoxidase; VDE, violoxanthin deepoxidase; NCED1, 9-cis-epoxycarotenoid dioxygenase1; CRTRB1, β-carotene hydroxylase1; CYP97A29, cytochrome P450 carotenoid β-hydroxylase A29; CYP97C11, cytochrome P450 carotenoid ε-hydroxylase C11; WT, wild type.
Paper: Chromoplast-Specific Carotenoid-Associated Protein Appears to Be Important for Enhanced Accumulation of Carotenoids in hp1 Tomato Fruits. Himabindu Vasuki Kilambi, et al. Plant Physiol. 2013 Apr;161(4):2085-2101. PMC3613478, Figure 4
Pathway figure: The biosynthetic pathway of carotenoids depicting the expression profiles of enzymes catalyzing different steps beginning from the precursors
